RHEA:88243: Transferases; Acyltransferases; Transferring groups other than amino-acyl groups

Enzyme classification: EC 2.3.1.339, Transferases; Acyltransferases; Transferring groups other than amino-acyl groups
Equation: a fatty acyl-CoA + L-tryptophan = an N-(fatty acyl)-L-tryptophan + CoA + H(+)
Participants:
- a fatty acyl-CoA [fatty acyl-CoA(4−)]: CHEBI:77636; formula C22H31N7O17P3SR, charge -4; SMILES *C(=O)SCCNC(=O)CCNC(=O)[C@H](O)C(C)(C)COP(=O)([O-])OP(=O)([O-])OC[C@H]1O[C@@H](n2cnc3c(N)ncnc32)[C@H](O)[C@@H]1OP(=O)([O-])[O-]
- L-tryptophan [L-tryptophan zwitterion]: CHEBI:57912; formula C11H12N2O2, charge 0; SMILES [NH3+][C@@H](Cc1c[nH]c2ccccc12)C(=O)[O-]
- an N-(fatty acyl)-L-tryptophan [N-(fatty acyl)-L-tryptophan(1−)]: CHEBI:149738; formula C12H10N2O3R, charge -1; SMILES *C(=O)N[C@@H](Cc1c[nH]c2ccccc12)C(=O)[O-]
- CoA [coenzyme A(4−)]: CHEBI:57287; formula C21H32N7O16P3S, charge -4; SMILES CC(C)(COP(=O)([O-])OP(=O)([O-])OC[C@H]1O[C@@H](n2cnc3c(N)ncnc32)[C@H](O)[C@@H]1OP(=O)([O-])[O-])[C@@H](O)C(=O)NCCC(=O)NCCS
- H(+) [hydron]: CHEBI:15378; formula H, charge 1; SMILES [H+]
Status: approved, chemically balanced.
Cross-references: MetaCyc RXN-25782
General form of 5 reaction(s):
- propanoyl-CoA + L-tryptophan = N-(propanoyl)-L-tryptophan + CoA + H(+) (RHEA:88431)
- butanoyl-CoA + L-tryptophan = N-(butanoyl)-L-tryptophan(1-) + CoA + H(+) (RHEA:88435)
- pentanoyl-CoA + L-tryptophan = N-(pentanoyl)-L-tryptophan + CoA + H(+) (RHEA:88439)
- hexanoyl-CoA + L-tryptophan = N-(hexanoyl)-L-tryptophan + CoA + H(+) (RHEA:88443)
- octanoyl-CoA + L-tryptophan = N-(octanoyl)-L-tryptophan + CoA + H(+) (RHEA:88447)

Literature: PMID:41429352
